Causal activity model. Organism: Homo sapiens.

1. receptor antagonist activity, enabled by AGRP [direct assay: PMID 9311920]
   input: MC3R [PMID 9311920]
   occurs in: extracellular region [PMID 15927146]
   part of: negative regulation of adenylate cyclase-activating G protein-coupled receptor signaling pathway (part of regulation of feeding behavior) [PMID 9311920]
   directly negatively regulates (-) step 2 (MC3R melanocyte-stimulating hormone receptor activity) [direct assay: PMID 8463333]
2. melanocyte-stimulating hormone receptor activity, enabled by MC3R [direct assay: PMID 8463333]
   input: GNAS [PMID 8463333]
   occurs in: plasma membrane [PMID 8463333]
   part of: adenylate cyclase-activating G protein-coupled receptor signaling pathway (part of regulation of feeding behavior) [PMID 8463333]
   directly positively regulates (+) step 3 (GNAS G protein activity) [direct assay: PMID 8463333]
3. G protein activity, enabled by GNAS [direct assay: PMID 17110384]
   occurs in: cytoplasmic side of plasma membrane [PMID 12135370]
   part of: adenylate cyclase-activating G protein-coupled receptor signaling pathway [PMID 17110384]
   directly positively regulates (+) step 4 (ADCY6 adenylate cyclase activity) [direct assay: PMID 17110384]
4. adenylate cyclase activity, enabled by ADCY6 [direct assay: PMID 17916776, PMID 23842570]
   output: 3',5'-cyclic AMP [PMID 17916776, PMID 23842570]
   part of: adenylate cyclase-activating G protein-coupled receptor signaling pathway [PMID 17110384]

Gene products: ADCY6, AGRP, GNAS, MC3R

Model: Negative regulation of MC3R receptor by AgoutiRP_Feeding bevaviour (Human)